Type: synthetic organic

Targets:
- δ receptor [Oprd1] (antagonist; pKi 10.9; mouse; PMID 8114680)
- δ receptor [OPRD1] (antagonist, selective; pKi 10.0; human; PMID 9686407, 1851833)
- δ receptor [Oprd1] (antagonist, inverse agonist; pKi 10.0; rat; PMID 10516632)
- κ receptor [OPRK1] (antagonist; pKi 8.4; human; PMID 9686407)
- μ receptor [OPRM1] (antagonist; pKi 7.9; human; PMID 9686407)
- TRPM7 [TRPM7] (activator, activation; human; PMID 24633576)

Ligand: naltriben